The PI3K/Akt/mTOR signaling pathway and CSC biology
PI3K/Akt/mTOR signaling pathway in cancer stem cells: from basic research to clinical application. Pu Xia, et al. Am J Cancer Res. 2015;5(5):1602-1609. PMC4497429, F1

Schematic representation of the PI3K/Akt/mTOR signaling pathway and CSC biology.

Possible Homo sapiens genes, matched automatically to the figure's text: ABCG2, RICTOR, EPCAM
